Fungicides, Industrial
Mus musculus, Comparative Toxicogenomics Database, MeSH D005659

Effects on cell and tissue processes:
- Fungicides, Industrial affects response to fungicide, in Liver (PMID 23721867)
